A KEGG ortholog group

Diseases
- Spermatogenic failure (H01282)

Functional classification
- KEGG Orthology (KO) > Brite Hierarchies > Protein families: signaling and cellular processes > Transporters
- Transporters > Solute carrier family (SLC) > SLC26: Multifunctional anion exchanger

This ortholog is solute carrier family 26 (testis anion transporter), member 8.
KEGG ortholog K14705
Symbol: SLC26A8, TAT1

Genes in model organisms
- Homo sapiens (human): SLC26A8
- Mus musculus (house mouse): Slc26a8
- Rattus norvegicus (rat): Slc26a8

Cross-references
- GO: 0015301
- TC: 2.A.53.2

References
- Mount DB and Romero MF. The SLC26 gene family of multifunctional anion exchangers. Pflugers Arch 447:710-21 (2004) doi:10.1007/s00424-003-1090-3
